Hydrogen sulfide biosynthesis in Bacillus anthracis

Class: Sulfur metabolism

Sub-pathway: sulfite from sulfate
Member: Adenosine 5'-phosphosulfate reductase, gene cysH (BA_1440), UniProt Q81T49, EC 1.8.4.10
  [thioredoxin]-disulfide + sulfite + AMP + 2 H(+) = adenosine 5'-phosphosulfate + [thioredoxin]-dithiol [RHEA:21976]
  Cofactors: [4Fe-4S] cluster
  Location: Cytoplasm
  Evidence for the pathway: by sequence model
Step 1 of 3: Sulfate adenylyltransferase, gene sat (BA_1441), UniProt Q81T48, EC 2.7.7.4
  sulfate + ATP + H(+) = adenosine 5'-phosphosulfate + diphosphate [RHEA:18133]
  Evidence for the pathway: by sequence model
